Possible Homo sapiens genes, matched automatically to the figure's text: TLR4, HMGB1, EIF2A, ATM, RIPK1, RIPK3, MLKL, APAF1, APC

Caption: Secondary metabolite–directed cell injury model. Depiction of the six ICI mechanisms measured (color-coded pathways, e.g., unfolded protein response) highlights the key readout for each signal (pink highlighted boxes, e.g., p-EIF2α) and indicates a control compound characterized as a positive effector of the pathway (blue text, e.g., thapsigargin). Thapsigargin inhibition of Ca-ATPase SERCA in the endoplasmic reticulum increases free calcium in the cytosol to trigger ER stress response pathways including the ER-resident transmembrane protein kinase, PERK, which phosphorylates eIF2α to inhibit translation until ER stress resolution. Bafilomycin A1 blocks autophagy by inhibiting V-ATPase on the lysosome and phagolysosome membranes thus hindering lumen acidification and subsequent activation of serine hydrolases therein. In turn, this prevents LC3 protein degradation on autophagic structures yielding increased levels of LC3. Staurosporine is canonically considered a pan-kinase inhibitor that occludes ATP-binding pockets. Staurosporine inhibition of PKC and mitochondria-localized enzymes result in disinhibition of APAF1, an apoptosome-related protein that facilitates conversion of CAS9 to its active form cCAS9 which then cleaves CAS3 to activate apoptotic hallmark cCAS3. Nocodazole binds beta-tubulin to prevent microtubule elongation. This prevents cellular division leading to enhanced levels of phosphorylated histone H3 protein. Additionally, microtubule inhibition can increase resident levels of the necroptotic execution protein p-MLKL. MLKL is phosphorylated following signal transduction via phosphorylation of RIPK1 and RIPK3 after exiting nuclear-cytosol cycling in response to stress. p-MLKL is trafficked to the cell membrane for oligomerization and insertion into the cell membrane leading to cell lysis. Etoposide forms a ternary complex with DNA and topoisomerase II to prevent religation of DNA yielding double strand breaks sensed by ATM. ATM then phosphorylates histone variant H2AX (γH2AX), which activates the DNA damage response to resolve double strand breaks. Literature evidence indicates inhibition and/or activation of these pathways can be proimmunogenic; however, the relative temporal relationship of these signals to enhance immunogenic cell death remains under investigated. To measure downstream cellular functions following ICI signaling mechanisms, three mechanisms of immunogenic cell death can be measured, namely calreticulin, HMGB1, and ATP. Each DAMP is shown interacting with respective surface receptors on an antigen presenting cell in purple. DAMP, damage associated molecular pattern; ICI, immunogenic cell injury.
Paper: An immunogenic cell injury module for the single-cell multiplexed activity metabolomics platform to identify promising anti-cancer natural products. Joseph A. Balsamo, et al. J Biol Chem. 2022 Sep;298(9):102300. PMC9424577, F6
Pathway figure: An immunogenic cell injury module for the single-cell multiplexed activity metabolomics platform to identify promising anti-cancer natural products
